Aldo (made or released through Cyp11b2+Cyp11b1)
Organism: Mus musculus

Receptors in cell-cell communication lists:
- Nr3c1 (Glucocorticoid receptor): listed by CellChatDB v2; Aldo signalling; non-protein signaling; PMID 28116713
- Nr3c2 (Mineralocorticoid receptor): listed by CellChatDB v2; Aldo signalling; non-protein signaling; PMID 28116713